Organism: Mus musculus
Source: iPTMnet
Note: the organism is that of the substrates

Substrates (phosphorylation sites) (1):
- Tbx21 (T-box 21): Y525 (UniProt); PMID 15662016

Enzyme: ITK
